Organism: Rattus norvegicus
Source: miRTarBase
Content: experimentally tested microRNA to target interactions; genes are those of the organism named

Repressed targets with strong evidence (1):
- Alcam (activated leukocyte cell adhesion molecule): Luciferase reporter assay, qRT-PCR (site AGG-UAAUAAU); PMID 24562769

microRNA: mmu-miR-126a-5p
